Text mining of the figure suggests these Homo sapiens genes: MYH10, PILRA, MYH9

Caption: Models of HSV-1 entry into host cells. (i) Direct fusion pathway: HSV-1 initially attaches to the host cell surface via the binding of gC and/or gB to heparan sulfate proteoglycans (HSPGs). This attachment is followed by the binding of gD to its specific receptors, such as nectin-1. The receptor binding induces a conformational change in gD, transitioning it from a self-inhibited state to an active conformation that exposes its pre-fusion domain (PFD). This activation signal is transmitted to the gH/gL heterodimer. Concurrently, the gH/gL complex binds to integrin receptors on the host cell surface, causing the dissociation of gL from the complex and activating gH. Activated gH interacts with the cytoplasmic domain (CTD) of gB, triggering a conformational shift in gB from its pre-fusion to post-fusion state. This shift facilitates the fusion of the viral envelope with the host cell membrane, releasing the viral DNA into the host nucleus to initiate replication. (ii) Endocytic pathway: In some cell types, the gH/gL complex activates integrin receptors, promoting viral endocytosis through signaling via the C-terminal tail of the integrin β subunit. Within the acidic environment of the endosome, gB is activated, facilitating the fusion of the viral envelope with the endosomal membrane. This process releases the viral capsid and tegument proteins into the cytoplasm. The viral DNA is subsequently transported to the nucleus, where it initiates transcription and replication. The figure was created with BioRender.com
Paper: Engineering HSV-1 for oncolytic therapy: From molecular entry mechanisms to retargeting strategies. Yufang Zou, et al. Genes Dis. 2026 Mar;13(2). PMC12704286, F1
Pathway figure: Models of HSV-1 entry into host cells
